Members of one enzyme class:

- With NADH or NADPH as donor
- With a quinone or similar compound as acceptor

These make up enzyme class EC 1.23.-.-: Oxidoreductases > Reducing C-O-C group as acceptor.
